(R)-pantothenate biosynthesis in Fervidobacterium nodosum (strain ATCC 35602 / DSM 5306 / Rt17-B1)

Class: Cofactor biosynthesis

Sub-pathway: beta-alanine from L-aspartate
Step 1 of 1: Aspartate 1-decarboxylase, gene panD (Fnod_0880), UniProt A7HLE9, EC 4.1.1.11
  L-aspartate + H(+) = beta-alanine + CO2 [RHEA:19497]
  Cofactors: pyruvate
  Location: Cytoplasm
  Function: Catalyzes the pyruvoyl-dependent decarboxylation of aspartate to produce beta-alanine.
  Evidence for the pathway: by sequence model

Sub-pathway: (R)-pantothenate from (R)-pantoate and beta-alanine
Step 1 of 1: Pantothenate synthetase, gene panC (Fnod_1571), UniProt A7HND1, EC 6.3.2.1
  (R)-pantoate + beta-alanine + ATP = (R)-pantothenate + AMP + diphosphate + H(+) [RHEA:10912]
  Location: Cytoplasm
  Function: Catalyzes the condensation of pantoate with beta-alanine in an ATP-dependent reaction via a pantoyl-adenylate intermediate.
  Evidence for the pathway: by sequence model
